beta-Naphthoflavone
Gambusia holbrooki, Comparative Toxicogenomics Database, MeSH D019324

Beta-Naphthoflavone results in increased activity of protein:
- CYP1A (PMID 16308268)
